miRNA Biogenesis Pathways: RNA polymerase II or III transcribes pri-miRNA, which is cleaved in the nucleus by Drosha-DGCR8
Regulatory roles of microRNAs in signaling pathways and their biomarker potential in prostate cancer. Hossein Kalarestaghi, et al. Cancer Cell Int. 2026;26(NA). PMC13059467, F1

miRNA Biogenesis Pathways: RNA polymerase II or III transcribes pri-miRNA, which is cleaved in the nucleus by Drosha-DGCR8. The resulting pre-miRNA is exported to the cytoplasm via the exportin-5-Ran-GTP complex and subsequently processed into mature miRNA

Candidate Homo sapiens genes, from OCR of the figure and alias matching: AGO1, AGO2, ERVW-4, DROSHA, XPO5, FBXW7, DICER1, TARBP2, TARBP2P1, NCOA6
